TXN2: innate immunity interactions
Curated in InnateDB. Organism: Homo sapiens.

- AP2B1 interacts with TXN2 (physical association). two hybrid, PMID 25416956
- TXN2 interacts with RELA (physical association; TXN2 dna). chromatin immunoprecipitation assays, epithelial cell, cervical cancer cell line, PMID 14527995